Participants:
- a 5'-end diphospho-(purine-ribonucleoside) in mRNA: GENERIC:13929; reactive part a 5'-diphospho-(purine-ribonucleoside) residue (CHEBI:138276)
- GTP [GTP(4−)]: CHEBI:37565; formula C10H12N5O14P3, charge -4; SMILES Nc1nc2c(ncn2[C@@H]2O[C@H](COP(=O)([O-])OP(=O)([O-])OP(=O)([O-])[O-])[C@@H](O)[C@H]2O)c(=O)[nH]1
- H(+) [hydron]: CHEBI:15378; formula H, charge 1; SMILES [H+]
- a 5'-end (5'-triphosphoguanosine)-(purine-ribonucleoside) in mRNA: GENERIC:13407; reactive part a 5'-(5'-triphosphoguanosine)-(purine-ribonucleoside) residue (CHEBI:136896)
- diphosphate [diphosphate(3−)]: CHEBI:33019; formula HO7P2, charge -3; SMILES O=P([O-])([O-])OP(=O)([O-])O
Reaction SMILES (left to right): *O[C@H]1[C@@H](O)[C@H](*)O[C@@H]1COP(=O)([O-])OP(=O)([O-])[O-].NC1=NC2=C(N=CN2[C@@H]2O[C@H](COP(=O)([O-])OP(=O)([O-])OP(=O)([O-])[O-])[C@@H](O)[C@H]2O)C(=O)N1.[H+]>>*O[C@H]1[C@@H](O)[C@H](*)O[C@@H]1COP(=O)([O-])OP(=O)([O-])OP(=O)([O-])OC[C@H]1O[C@@H](N2C=NC3=C2N=C(N)NC3=O)[C@H](O)[C@@H]1O.O=P([O-])([O-])OP(=O)([O-])O
Status: approved, chemically balanced.

Literature: PMID:1058472, PMID:9200605, PMID:21683636, PMID:27317694, PMID:21956912, PMID:1194287, PMID:629955, PMID:3029058, PMID:1194286

These participants make up RHEA:54592: a 5'-end diphospho-(purine-ribonucleoside) in mRNA + GTP + H(+) = a 5'-end (5'-triphosphoguanosine)-(purine-ribonucleoside) in mRNA + diphosphate
Gene Ontology function: GO:0004484 mRNA guanylyltransferase activity
Cross-references: KEGG R03828
Comment: Multi-step reaction: RHEA:19881 and RHEA:54608
Specific form of: a 5'-end diphospho-ribonucleoside in mRNA + GTP + H(+) = a 5'-end (5'-triphosphoguanosine)-ribonucleoside in mRNA + diphosphate (RHEA:67012)
General form of 2 reaction(s):
- a 5'-end diphospho-adenosine in mRNA + GTP + H(+) = a 5'-end (5'-triphosphoguanosine)-adenosine in mRNA + diphosphate (RHEA:60836)
- a 5'-end diphospho-guanosine in mRNA + GTP + H(+) = a 5'-end (5'-triphosphoguanosine)-guanosine in mRNA + diphosphate (RHEA:60844)
